# Rps6ka6 (ribosomal protein S6 kinase A6)

Organism: Rattus norvegicus
Source: PhosphoSitePlus kinase-substrate dataset
Notation: residue and position, then seven residues on each side, with modifiable residues in lower case

Substrates (1):
- Bsn (bassoon (presynaptic cytomatrix protein)): S2845 KTLQRSLsDPKPLSP (in vitro)
